Csf1 (MGI:MGI:1339753)
Organism: Mus musculus
Type: Gene Ontology causal activity model

Annotated activities:
- Csf1 has cytokine activity [sequence orthology: GO_REF:0000008]
- Csf1 has macrophage colony-stimulating factor receptor binding; input Csf1r [physical interaction: PMID 2408759]
- Csf1 acts causally upstream of or within homeostasis of number of cells within a tissue (occurs in blood; acts on population of neutrophil) [mutant phenotype: PMID 9215625]
- Csf1 acts causally upstream of or within mammary gland fat development (results in development of mammary gland) [mutant phenotype: PMID 10804170]
- Csf1 acts causally upstream of or within osteoclast proliferation [direct assay: PMID 22451653]
- Csf1 acts causally upstream of or within osteoclast differentiation [direct assay: PMID 17442941]
- Csf1 acts causally upstream of or within homeostasis of number of cells within a tissue (occurs in spleen; acts on population of monocyte) [mutant phenotype: PMID 9215625]
- Csf1 acts causally upstream of or within positive regulation of cell migration [genetic interaction: PMID 17053831]
- Csf1 acts causally upstream of or within positive regulation of Ras protein signal transduction [direct assay: PMID 17053831]
- Csf1 acts causally upstream of or within mammary duct terminal end bud growth [mutant phenotype: PMID 10804170]
- Csf1 acts causally upstream of or within homeostasis of number of cells within a tissue (occurs in bone marrow; acts on population of neutrophil) [mutant phenotype: PMID 9215625]
- Csf1 acts causally upstream of or within homeostasis of number of cells within a tissue (occurs in bone marrow; acts on population of macrophage) [mutant phenotype: PMID 9215625]
- Csf1 acts causally upstream of or within homeostasis of number of cells within a tissue (occurs in spleen; acts on population of neutrophil) [mutant phenotype: PMID 9215625]
- Csf1 acts causally upstream of or within positive regulation of monocyte differentiation [mutant phenotype: PMID 9215625]
- Csf1 acts causally upstream of or within positive regulation of protein kinase activity (input Akt1) [genetic interaction: PMID 17053831]
- Csf1 acts causally upstream of or within positive regulation of cell-matrix adhesion [genetic interaction: PMID 17053831]
- Csf1 acts causally upstream of or within positive regulation of odontogenesis of dentin-containing tooth [mutant phenotype: PMID 12865350]
- Csf1 acts causally upstream of or within mammary gland fat development (results in development of fat pad) [mutant phenotype: PMID 10804170]
- Csf1 acts causally upstream of or within positive regulation of cell population proliferation [sequence orthology: GO_REF:0000008]
- Csf1 acts causally upstream of or within homeostasis of number of cells within a tissue (occurs in blood; acts on population of macrophage) [mutant phenotype: PMID 9215625]
- Csf1 acts causally upstream of or within positive regulation of osteoclast differentiation [direct assay, genetic interaction: PMID 15657444, PMID 17053831]
- Csf1 acts causally upstream of or within homeostasis of number of cells within a tissue (occurs in spleen; acts on population of macrophage) [mutant phenotype: PMID 9215625]
- Csf1 acts causally upstream of or within positive regulation of macrophage differentiation [mutant phenotype: PMID 9215625]
- Csf1 acts causally upstream of or within homeostasis of number of cells within a tissue (occurs in bone marrow; acts on population of monocyte) [mutant phenotype: PMID 9215625]
- Csf1 acts causally upstream of or within positive regulation of multicellular organism growth [mutant phenotype: PMID 12865350]
- Csf1 acts causally upstream of or within regulation of ossification [mutant phenotype: PMID 12865350]
- Csf1 acts causally upstream of or within homeostasis of number of cells within a tissue (occurs in blood; acts on population of monocyte) [mutant phenotype: PMID 9215625]
- Csf1 acts causally upstream of or within branching involved in mammary gland duct morphogenesis [mutant phenotype: PMID 10804170]
- Csf1 has protein binding; input Irf8 [physical interaction: PMID 25331958]